Phospholipid metabolism in Desulfotalea psychrophila (strain LSv54 / DSM 12343)

Class: Lipid metabolism

Member: Glycerol-3-phosphate acyltransferase, gene plsY (DP0538), UniProt Q6AQV6, EC 2.3.1.275
  an acyl phosphate + sn-glycerol 3-phosphate = a 1-acyl-sn-glycero-3-phosphate + phosphate [RHEA:34075]
  Location: Cell inner membrane; Multi-pass membrane protein
  Evidence for the pathway: by sequence model
